MIR3689A (Homo sapiens): relations recorded in Comparative Toxicogenomics Database

MIR3689A is affected by Lactic Acid [PMID 30851411].